# Glycine metabolism

Organism: Mus musculus
Source: MitoCarta3.0 (Rath et al. 2021, PMID:33174596)

Members (15):
- Aldh7a1 (aldehyde dehydrogenase family 7, member A1): (matrix)
- Amt (aminomethyltransferase): (matrix)
- Chdh (choline dehydrogenase): (inner membrane)
- Dld (dihydrolipoamide dehydrogenase): (matrix)
- Dmgdh (dimethylglycine dehydrogenase precursor): (matrix)
- Etfa (electron transferring flavoprotein, alpha polypeptide): (matrix)
- Etfb (electron transferring flavoprotein, beta polypeptide): (matrix)
- Etfdh (electron transferring flavoprotein, dehydrogenase): (inner membrane)
- Gcat (glycine C-acetyltransferase (2-amino-3-ketobutyrate-coenzyme A ligase))
- Gcsh (glycine cleavage system protein H (aminomethyl carrier)): (matrix)
- Gldc (glycine decarboxylase): (matrix)
- Glyat (glycine-N-acyltransferase): (matrix)
- Sardh (sarcosine dehydrogenase): (matrix)
- Shmt2 (serine hydroxymethyltransferase 2 (mitochondrial)): (matrix)
- Slc25a38 (solute carrier family 25, member 38): (inner membrane)

Parent terms: is a Amino acid metabolism
